Reaction: H+ + NADPH + Crotonoyl-CoA <-> NADP+ + Butanoyl-CoA (SABIO-RK)

Euglena gracilis: trans-2-enoyl-CoA reductase (NAD+) (EC 1.3.1.44), TER (Q5EU90). Source: Mitochondrial trans-2-enoyl-CoA reductase of wax ester fermentation from Euglena gracilis defines a new family of enzymes involved in lipid synthesis (PMID 15569691).
  NADPH + Crotonoyl-CoA => NADP+ + Butanoyl-CoA; recombinant; pH 6.2, 30 °C; specific enz. activity 1.097e-05 ± 1.533e-07 mol s^-1 g^-1, concentration(Crotonoyl-CoA) 0.0005 M, Km(NADPH) 0.000119 ± 1.3e-06 M
Homo sapiens: enoyl-[acyl-carrier-protein] reductase (NADPH, B-specific) (EC 1.3.1.10), FASN (P49327). Source: Substrate recognition by the human fatty-acid synthase (PMID 16215233).
  Crotonoyl-CoA + NADPH => NADP+ + Butanoyl-CoA
  NADPH + Crotonoyl-CoA => NADP+ + Butanoyl-CoA
  NADPH + Crotonoyl-CoA => NADP+ + Butanoyl-CoA; rate law Michaelis-Menten; recombinant; pH 7, 25 °C; concentration(NADPH) 5e-07 to 0.0002 M, kcat 0.3333 ± 0.03333 s^-1, concentration(unknown compound) 8e-08 M, kcat/Km(NADPH) 1.167e+05 ± 8.333e+04 M^-1 s^-1, Km(NADPH) 3e-06 ± 2e-06 M, concentration(Crotonoyl-CoA) 0.0001 M
  Crotonoyl-CoA + NADPH => Butanoyl-CoA + NADP+; rate law Michaelis-Menten; recombinant; pH 7, 25 °C; concentration(Crotonoyl-CoA) 1e-06 to 0.0001 M, kcat 0.3333 ± 0.03333 s^-1, concentration(unknown compound) 8e-08 M, concentration(NADPH) 0.0001 M, Km(Crotonoyl-CoA) 6e-06 ± 2e-06 M, kcat/Km(Crotonoyl-CoA) 5e+04 ± 1.667e+04 M^-1 s^-1
Homo sapiens: enoyl-[acyl-carrier-protein] reductase (NADPH) (EC 1.3.1.104), MECR (Q9BV79). Source: Structural enzymological studies of 2-enoyl thioester reductase of the human mitochondrial FAS II pathway: new insights into its substrate recognition properties (PMID 18479707).
  NADPH + H+ + Crotonoyl-CoA => Butanoyl-CoA + NADP+; rate law Michaelis-Menten; recombinant; pH 7.5, 22 °C; concentration(unknown compound) 0.0027 mg/ml, concentration(Crotonoyl-CoA) 1.25e-06 to 0.0002 M, kcat 1.5 ± 0.07 s^-1, concentration(NADPH) 0.000125 M, Km(Crotonoyl-CoA) 7.42e-05 ± 5.5e-06 M, kcat/Km(Crotonoyl-CoA) 2e+04 M^-1 s^-1
Rattus norvegicus: trans-2-enoyl-CoA reductase (NADPH) (EC 1.3.1.38). Source: Biochemical properties of short- and long-chain rat liver microsomal trans-2-enoyl coenzyme A reductase (PMID 6416174).
  Crotonoyl-CoA + NADPH + H+ => Butanoyl-CoA + NADP+; tissue liver; rate law Michaelis-Menten; pH 7.4, 37 °C; Vmax 1.667e-07 mol s^-1 g^-1, concentration(Crotonoyl-CoA) 5e-06 to 0.0002 M, concentration(NADPH) 0.0005 M, Km(Crotonoyl-CoA) 0.000125 M
Rattus norvegicus: trans-2-enoyl-CoA reductase (NADPH) (EC 1.3.1.38). Source: Kinetic evidence for two separate trans-2-enoyl CoA reductases in rat hepatic microsomes: NADPH-specific short chain- and NAD(P)H-dependent long chain-reductase (PMID 6870879).
  H+ + NADPH + Crotonoyl-CoA => NADP+ + Butanoyl-CoA; tissue liver; inhibited by trans-Hex-2-enoyl-CoA; rate law Inhibition; pH 7.4, 37 °C; concentration(NADPH) 0.001 M, Ki(trans-Hex-2-enoyl-CoA) 1e-05 M, concentration(Crotonoyl-CoA) 0.0001 M, concentration(unknown compound) 1 mg/ml